hsa-miR-4299
Mus musculus, miRTarBase

Content: experimentally tested microRNA to target interactions; genes are those of the organism named

Weak evidence from HITS-CLIP聽, PMID 24038734 (1):
- Txlna (taxilin alpha)
